MNXR169396: reaction in the MetaNetX namespace

Reaction: an N-(fatty acyl)-glycine + H2O = a fatty acid + glycine
Not balanced or not checked.
Compounds:
- an N-(fatty acyl)-glycine (MNXM1133207; chebi:149742), C3H3NO3*, charge -1, SMILES [*]C(=O)NCC(=O)[O-]
- H2O (WATER; mnx:WATER), H2O, charge 0, SMILES [H]O[H]
- a fatty acid (MNXM1371144; chebi:28868), CO2*, charge -1, SMILES [*]C(=O)[O-]
- glycine (MNXM29; chebi:57305), C2H5NO2, charge 0, SMILES [NH3+]CC(=O)[O-]

The same reaction in each source database:
- Rhea 49796: an N-(fatty acyl)-glycine + H2O = a fatty acid + glycine
